Caption: Differential expression analysis of flavonoid synthesis pathway. The color represents the amount of expression, the up and down arrows next to the expression represent upregulated or downregulated expression, respectively.
Paper: Inflorescence Transcriptome Sequencing and Development of New EST-SSR Markers in Common Buckwheat (Fagopyrum esculentum). Yang Liu, et al. Plants (Basel). 2022 Mar;11(6):742. PMC8950064, F4
Pathway figure: Inflorescence Transcriptome Sequencing and Development of New EST-SSR Markers in Common Buckwheat (Fagopyrum esculentum)
